Curated chemical-gene interactions, Comparative Toxicogenomics Database
Organism: Bos taurus

The compound results in decreased activity of protein:
- CAT (PMID 34974130)

Interactions in context:
- Curcumin inhibits the reaction [the compound binds to CAT protein] (PMID 34974130)
- Curcumin inhibits the reaction [the compound results in decreased activity of CAT protein] (PMID 34974130)

Compound: azo rubin S (MeSH C006671)
